Organism: Escherichia coli K-12 MG1655
Source: RegulonDB 14.5
Location: 1601490-1608104, forward strand
Promoter sequences: the transcription start is the capital letter

Genes in order:
1. lsrA (b1513): Autoinducer-2 ABC transporter ATP binding subunit
2. lsrC (b1514): Autoinducer-2 ABC transporter membrane subunit LsrC
3. lsrD (b1515): Autoinducer-2 ABC transporter membrane subunit LsrD
4. lsrB (b1516): Autoinducer-2 ABC transporter periplasmic binding protein
5. lsrF (b1517): 3-hydroxy-2,4-pentadione 5-phosphate thiolase
6. lsrG (b1518): (4S)-4-hydroxy-5-phosphonooxypentane-2,3-dione isomerase
7. tam (b1519): trans-aconitate 2-methyltransferase

Transcription units:
- tam, from promoter tamp (sigma38), start -125 from tam, sequence gcctataaagatgaagacgcagtggcgttccataaaaccacgccccactacaaaacctgtGtcgcgaaactggaatcttta; activated by ppGpp. Weak evidence, PMID 16862137, 21398637.
- lsrA, lsrC, lsrD, lsrB, lsrF, lsrG, tam, from promoter lsrAp (sigma38), start -30 from lsrA, sequence atatgtgcaatgtccacctaaggttatgaacaaattaaaagcagaaatacatttgttcaaAactcacctgcaaaactgaac; activated by CRP-cyclic-AMP; repressed by LsrR. Strong evidence, PMID 15601708, 15743955, 16321939.

Operon: lsrACDBFG-tam
